Curated chemical-gene interactions, Comparative Toxicogenomics Database
Organism: Gallus gallus

Effects on cell and tissue processes:
- the compound results in decreased angiogenesis, in Chorioallantoic Membrane (PMID 34902296)

Compound: EGPI-1 compound (MeSH C000721090)
